SCYL1 (Homo sapiens): relations recorded in PhosphoSitePlus

SCYL1 has its phosphorylation controlled by AKT1 [PMID 24769208]; MTOR [PMID 19651622, 20068231, 20071362, 20736484, 21406692, 22424773 and 11 more].